A compound

[Properties]
- Formula: C27H28O5
- Exact mass: 432.1937
- Mol weight: 432.51

[Reactions]
- 2 Dimethylallyl diphosphate + Aspulvinone E <=> 2 Diphosphate + this compound (R03799, EC 2.5.1.35)

The compound described above: Aspulvinone H
KEGG compound C02008

[Cross-references]
- CAS: 57744-69-1
- PubChem: 5104
- ChEBI: 17099
- NIKKAJI: J11.147C
